A human disease entry

[Pathogens]
- Campylobacter jejuni

[Drugs]
- Tetracycline hydrochloride
- Doxycycline
- Doxycycline hyclate
- Doxycycline calcium
- Minocycline hydrochloride
- Demeclocycline hydrochloride

The disease described above: Campylobacter infection
KEGG disease H00321
Also called: Campylobacteriosis
Category: Bacterial infectious disease

Campylobacter infection is a diarrhoeal disease most commonly caused by Campylobacter jejuni. Campylobacter is a commensal microorganism of the gastrointestinal tract of many wild animals, farm animals, and companion animals, and it is responsible for zoonoses. The transmission occurs via the fecal-oral route through ingestion of contaminated food and water. Serious sequelae of Campylobacter infection are reported, including Guillain-Barre syndrome.

[Classification]
- Human diseases in ICD-11 classification > 01 Certain infectious or parasitic diseases > Gastroenteritis or colitis of infectious origin > Bacterial intestinal infections > 1A06  Gastroenteritis due to Campylobacter
- Human diseases in ICD-11 classification > 01 Certain infectious or parasitic diseases > Other bacterial diseases > 1C40  Campylobacteriosis
- Genome-based classification of infectious diseases > Bacterial infections > Infections caused by epsilon proteobacteria

[Comment]
- Reservoirs: wild birds

[Cross-references]
- ICD-11: 1C40 1A06
- MeSH: D002169

[References]
- Altekruse SF et al. Campylobacter jejuni--an emerging foodborne pathogen. Emerg Infect Dis 5:28-35 (1999) doi:10.3201/eid0501.990104
- Schmidt U et al. The clinical spectrum of Campylobacter fetus infections: report of five cases and review of the literature. Q J Med 49:431-42 (1980) PMID:7267960
- Jousimies-Somer H. Recently described clinically important anaerobic bacteria: taxonomic aspects and update. Clin Infect Dis 25 Suppl 2:S78-87 (1997) PMID:9310640
